Pathway figure: Schematic illustration of anti-atherosclerosis action of Avn C
Paper: Avenanthramide C Suppresses Matrix Metalloproteinase-9 Expression and Migration Through the MAPK/NF- κB Signaling Pathway in TNF-α-Activated HASMC Cells. Junyoung Park, et al. Front Pharmacol. 2021;12:621854. PMC8027239, FIGURE 7
Candidate Homo sapiens genes, from OCR of the figure and alias matching: TNF, CHUK, IKBKG, IKBKB, MAPK3, MAPK1, MAPK14, MAPK11, MAPK13, MAPK12, MAPK8, MAPK9, MAPK10, NFKB1, NFKB2, REL, RELA, RELB, MMP9

Caption: A schematic illustration of anti-atherosclerosis action of Avn C.
